# TKTL1
Organism: Homo sapiens
Identifier: P51854
Protein name: Transketolase-like protein 1

Regulation collected from pathway and interaction resources:
- AR (Androgen receptor) regulates transcription of TKTL1 [HTRIdb; PMID 20610535]

Intercellular roles and location: intracellular